Curated chemical-gene interactions, Comparative Toxicogenomics Database
Organism: Homo sapiens

Interactions in context:
- the compound inhibits the reaction [GSTP1 protein results in increased metabolism of 1-chloro-2,4-dinitrobenzene-glutathione conjugate] (PMID 23769903)

Compound: chloramphenicol palmitate (MeSH C030578)
